Curated chemical-gene interactions, Comparative Toxicogenomics Database (part 2 of 4)
Organism: Mus musculus

- [Benzo(a)pyrene co-treated with benz(a)anthracene co-treated with the compound co-treated with chrysene] results in decreased expression of COL3A1 mRNA (PMID 27858113)
- [Benzo(a)pyrene co-treated with benz(a)anthracene co-treated with the compound co-treated with chrysene] results in decreased expression of COL4A4 mRNA (PMID 27858113)
- [Benzo(a)pyrene co-treated with benz(a)anthracene co-treated with the compound co-treated with chrysene] results in decreased expression of COL5A3 mRNA (PMID 27858113)
- [Benzo(a)pyrene co-treated with benz(a)anthracene co-treated with the compound co-treated with chrysene] results in increased expression of COMMD3 mRNA (PMID 27858113)
- [Benzo(a)pyrene co-treated with benz(a)anthracene co-treated with the compound co-treated with chrysene] results in increased expression of COQ10B mRNA (PMID 27858113)
- [Benzo(a)pyrene co-treated with benz(a)anthracene co-treated with the compound co-treated with chrysene] results in increased expression of COQ8A mRNA (PMID 27858113)
- [Benzo(a)pyrene co-treated with benz(a)anthracene co-treated with the compound co-treated with chrysene] results in increased expression of CORO2A mRNA (PMID 27858113)
- [Benzo(a)pyrene co-treated with benz(a)anthracene co-treated with the compound co-treated with chrysene] results in decreased expression of CPLX2 mRNA (PMID 27858113)
- [Benzo(a)pyrene co-treated with benz(a)anthracene co-treated with the compound co-treated with chrysene] results in increased expression of CPNE4 mRNA (PMID 27858113)
- [Benzo(a)pyrene co-treated with benz(a)anthracene co-treated with the compound co-treated with chrysene] results in decreased expression of CPNE5 mRNA (PMID 27858113)
- [Benzo(a)pyrene co-treated with benz(a)anthracene co-treated with the compound co-treated with chrysene] results in increased expression of CPT1C mRNA (PMID 27858113)
- [Benzo(a)pyrene co-treated with benz(a)anthracene co-treated with the compound co-treated with chrysene] results in increased expression of CR2 mRNA (PMID 27858113)
- [Benzo(a)pyrene co-treated with benz(a)anthracene co-treated with the compound co-treated with chrysene] results in decreased expression of CRK mRNA (PMID 27858113)
- [Benzo(a)pyrene co-treated with benz(a)anthracene co-treated with the compound co-treated with chrysene] results in increased expression of CRNDE mRNA (PMID 27858113)
- [Benzo(a)pyrene co-treated with benz(a)anthracene co-treated with the compound co-treated with chrysene] results in increased expression of CST8 mRNA (PMID 27858113)
- [Benzo(a)pyrene co-treated with benz(a)anthracene co-treated with the compound co-treated with chrysene] results in increased expression of CTLA2B mRNA (PMID 27858113)
- [Benzo(a)pyrene co-treated with benz(a)anthracene co-treated with the compound co-treated with chrysene] results in decreased expression of CXCL13 mRNA (PMID 27858113)
- [Benzo(a)pyrene co-treated with benz(a)anthracene co-treated with the compound co-treated with chrysene] results in decreased expression of CXCL5 mRNA (PMID 27858113)
- [Benzo(a)pyrene co-treated with benz(a)anthracene co-treated with the compound co-treated with chrysene] results in increased expression of CXCR5 mRNA (PMID 27858113)
- [Benzo(a)pyrene co-treated with benz(a)anthracene co-treated with the compound co-treated with chrysene] results in decreased expression of CXCR6 mRNA (PMID 27858113)
- [Benzo(a)pyrene co-treated with benz(a)anthracene co-treated with the compound co-treated with chrysene] results in increased expression of CXCR7 mRNA (PMID 27858113)
- [Benzo(a)pyrene co-treated with benz(a)anthracene co-treated with the compound co-treated with chrysene] results in decreased expression of CYLD mRNA (PMID 27858113)
- [Benzo(a)pyrene co-treated with benz(a)anthracene co-treated with the compound co-treated with chrysene] results in decreased expression of CYP17A1 mRNA (PMID 27858113)
- [Benzo(a)pyrene co-treated with benz(a)anthracene co-treated with the compound co-treated with chrysene] results in increased expression of CYP1A1 mRNA (PMID 27858113)
- [fluoranthene co-treated with pyrene co-treated with benz(a)anthracene co-treated with chrysene co-treated with the compound co-treated with benzo(k)fluoranthene co-treated with Benzo(a)pyrene] results in increased expression of CYP1A1 mRNA (PMID 7750161)
- [fluoranthene co-treated with pyrene co-treated with benz(a)anthracene co-treated with chrysene co-treated with the compound co-treated with benzo(k)fluoranthene co-treated with Benzo(a)pyrene] results in increased expression of CYP1A2 mRNA (PMID 7750161)
- [Benzo(a)pyrene co-treated with benz(a)anthracene co-treated with the compound co-treated with chrysene] results in increased expression of CYP1B1 mRNA (PMID 27858113)
- [Benzo(a)pyrene co-treated with benz(a)anthracene co-treated with the compound co-treated with chrysene] results in increased expression of CYS1 mRNA (PMID 27858113)
- [Benzo(a)pyrene co-treated with benz(a)anthracene co-treated with the compound co-treated with chrysene] results in increased expression of D5ERTD605E mRNA (PMID 27858113)
- [Benzo(a)pyrene co-treated with benz(a)anthracene co-treated with the compound co-treated with chrysene] results in decreased expression of DARS1 mRNA (PMID 27858113)
- [Benzo(a)pyrene co-treated with benz(a)anthracene co-treated with the compound co-treated with chrysene] results in increased expression of DBP mRNA (PMID 27858113)
- [Benzo(a)pyrene co-treated with benz(a)anthracene co-treated with the compound co-treated with chrysene] results in decreased expression of DCAF12L2 mRNA (PMID 27858113)
- [Benzo(a)pyrene co-treated with benz(a)anthracene co-treated with the compound co-treated with chrysene] results in increased expression of DCAF4 mRNA (PMID 27858113)
- [Benzo(a)pyrene co-treated with benz(a)anthracene co-treated with the compound co-treated with chrysene] results in decreased expression of DCC mRNA (PMID 27858113)
- [Benzo(a)pyrene co-treated with benz(a)anthracene co-treated with the compound co-treated with chrysene] results in decreased expression of DCN mRNA (PMID 27858113)
- [Benzo(a)pyrene co-treated with benz(a)anthracene co-treated with the compound co-treated with chrysene] results in increased expression of DDAH1 mRNA (PMID 27858113)
- [Benzo(a)pyrene co-treated with benz(a)anthracene co-treated with the compound co-treated with chrysene] results in increased expression of DDC mRNA (PMID 27858113)
- [Benzo(a)pyrene co-treated with benz(a)anthracene co-treated with the compound co-treated with chrysene] results in increased expression of DDIAS mRNA (PMID 27858113)
- [Benzo(a)pyrene co-treated with benz(a)anthracene co-treated with the compound co-treated with chrysene] results in increased expression of DDIT4L mRNA (PMID 27858113)
- [Benzo(a)pyrene co-treated with benz(a)anthracene co-treated with the compound co-treated with chrysene] results in decreased expression of DDX25 mRNA (PMID 27858113)
- [Benzo(a)pyrene co-treated with benz(a)anthracene co-treated with the compound co-treated with chrysene] results in decreased expression of DDX5 mRNA (PMID 27858113)
- [Benzo(a)pyrene co-treated with benz(a)anthracene co-treated with the compound co-treated with chrysene] results in increased expression of DGAT2 mRNA (PMID 27858113)
- [Benzo(a)pyrene co-treated with benz(a)anthracene co-treated with the compound co-treated with chrysene] results in decreased expression of DIAP1 mRNA (PMID 27858113)
- [Benzo(a)pyrene co-treated with benz(a)anthracene co-treated with the compound co-treated with chrysene] results in decreased expression of DIDO1 mRNA (PMID 27858113)
- [Benzo(a)pyrene co-treated with benz(a)anthracene co-treated with the compound co-treated with chrysene] results in increased expression of DIPK1B mRNA (PMID 27858113)
- [Benzo(a)pyrene co-treated with benz(a)anthracene co-treated with the compound co-treated with chrysene] results in decreased expression of DNAJA1 mRNA (PMID 27858113)
- [Benzo(a)pyrene co-treated with benz(a)anthracene co-treated with the compound co-treated with chrysene] results in decreased expression of DNAJB4 mRNA (PMID 27858113)
- [Benzo(a)pyrene co-treated with benz(a)anthracene co-treated with the compound co-treated with chrysene] results in increased expression of DNAJC8 mRNA (PMID 27858113)
- [Particulate Matter results in increased abundance of the compound] which results in decreased expression of DRD1 mRNA (PMID 38739786)
- [Benzo(a)pyrene co-treated with benz(a)anthracene co-treated with the compound co-treated with chrysene] results in increased expression of DTL mRNA (PMID 27858113)
- [Benzo(a)pyrene co-treated with benz(a)anthracene co-treated with the compound co-treated with chrysene] results in decreased expression of DTX4 mRNA (PMID 27858113)
- [Benzo(a)pyrene co-treated with benz(a)anthracene co-treated with the compound co-treated with chrysene] results in decreased expression of DUBR mRNA (PMID 27858113)
- [Benzo(a)pyrene co-treated with benz(a)anthracene co-treated with the compound co-treated with chrysene] results in decreased expression of DVL3 mRNA (PMID 27858113)
- [Benzo(a)pyrene co-treated with benz(a)anthracene co-treated with the compound co-treated with chrysene] results in decreased expression of DZIP1 mRNA (PMID 27858113)
- [Benzo(a)pyrene co-treated with benz(a)anthracene co-treated with the compound co-treated with chrysene] results in increased expression of ECM1 mRNA (PMID 27858113)
- [Benzo(a)pyrene co-treated with benz(a)anthracene co-treated with the compound co-treated with chrysene] results in decreased expression of EDNRB mRNA (PMID 27858113)
- [Benzo(a)pyrene co-treated with benz(a)anthracene co-treated with the compound co-treated with chrysene] results in decreased expression of EFNB1 mRNA (PMID 27858113)
- [Benzo(a)pyrene co-treated with benz(a)anthracene co-treated with the compound co-treated with chrysene] results in decreased expression of EHBP1 mRNA (PMID 27858113)
- [Benzo(a)pyrene co-treated with benz(a)anthracene co-treated with the compound co-treated with chrysene] results in increased expression of EHD1 mRNA (PMID 27858113)
- [Benzo(a)pyrene co-treated with benz(a)anthracene co-treated with the compound co-treated with chrysene] results in increased expression of EHD4 mRNA (PMID 27858113)
- [Benzo(a)pyrene co-treated with benz(a)anthracene co-treated with the compound co-treated with chrysene] results in increased expression of EMCN mRNA (PMID 27858113)
- [Benzo(a)pyrene co-treated with benz(a)anthracene co-treated with the compound co-treated with chrysene] results in increased expression of EML1 mRNA (PMID 27858113)
- [Benzo(a)pyrene co-treated with benz(a)anthracene co-treated with the compound co-treated with chrysene] results in decreased expression of EPB41 mRNA (PMID 27858113)
- [Benzo(a)pyrene co-treated with benz(a)anthracene co-treated with the compound co-treated with chrysene] results in increased expression of EPHA1 mRNA (PMID 27858113)
- [Benzo(a)pyrene co-treated with benz(a)anthracene co-treated with the compound co-treated with chrysene] results in increased expression of EPHX1 mRNA (PMID 27858113)
- [Benzo(a)pyrene co-treated with benz(a)anthracene co-treated with the compound co-treated with chrysene] results in increased expression of EPOR mRNA (PMID 27858113)
- [Benzo(a)pyrene co-treated with benz(a)anthracene co-treated with the compound co-treated with chrysene] results in decreased expression of ERMN mRNA (PMID 27858113)
- [Benzo(a)pyrene co-treated with benz(a)anthracene co-treated with the compound co-treated with chrysene] results in increased expression of EXOC4 mRNA (PMID 27858113)
- [Benzo(a)pyrene co-treated with benz(a)anthracene co-treated with the compound co-treated with chrysene] results in increased expression of FAM107A mRNA (PMID 27858113)
- [Benzo(a)pyrene co-treated with benz(a)anthracene co-treated with the compound co-treated with chrysene] results in decreased expression of FAM110D mRNA (PMID 27858113)
- [Benzo(a)pyrene co-treated with benz(a)anthracene co-treated with the compound co-treated with chrysene] results in decreased expression of FAM133B mRNA (PMID 27858113)
- [Benzo(a)pyrene co-treated with benz(a)anthracene co-treated with the compound co-treated with chrysene] results in decreased expression of FAM13C mRNA (PMID 27858113)
- [Benzo(a)pyrene co-treated with benz(a)anthracene co-treated with the compound co-treated with chrysene] results in decreased expression of FAM20B mRNA (PMID 27858113)
- [Benzo(a)pyrene co-treated with benz(a)anthracene co-treated with the compound co-treated with chrysene] results in decreased expression of FARP1 mRNA (PMID 27858113)
- [Benzo(a)pyrene co-treated with benz(a)anthracene co-treated with the compound co-treated with chrysene] results in decreased expression of FASTK mRNA (PMID 27858113)
- [Benzo(a)pyrene co-treated with benz(a)anthracene co-treated with the compound co-treated with chrysene] results in increased expression of FCER2A mRNA (PMID 27858113)
- [Benzo(a)pyrene co-treated with benz(a)anthracene co-treated with the compound co-treated with chrysene] results in decreased expression of FGFR1OP2 mRNA (PMID 27858113)
- [Benzo(a)pyrene co-treated with benz(a)anthracene co-treated with the compound co-treated with chrysene] results in decreased expression of FIBIN mRNA (PMID 27858113)
- [Benzo(a)pyrene co-treated with benz(a)anthracene co-treated with the compound co-treated with chrysene] results in increased expression of FIG4 mRNA (PMID 27858113)
- [Benzo(a)pyrene co-treated with benz(a)anthracene co-treated with the compound co-treated with chrysene] results in increased expression of FIGNL1 mRNA (PMID 27858113)
- [Benzo(a)pyrene co-treated with benz(a)anthracene co-treated with the compound co-treated with chrysene] results in decreased expression of FKBP1A mRNA (PMID 27858113)
- [Benzo(a)pyrene co-treated with benz(a)anthracene co-treated with the compound co-treated with chrysene] results in decreased expression of FLII mRNA (PMID 27858113)
- [Benzo(a)pyrene co-treated with benz(a)anthracene co-treated with the compound co-treated with chrysene] results in decreased expression of FMO1 mRNA (PMID 27858113)
- [Benzo(a)pyrene co-treated with benz(a)anthracene co-treated with the compound co-treated with chrysene] results in decreased expression of FMR1 mRNA (PMID 27858113)
- [Benzo(a)pyrene co-treated with benz(a)anthracene co-treated with the compound co-treated with chrysene] results in decreased expression of FNDC1 mRNA (PMID 27858113)
- [Benzo(a)pyrene co-treated with benz(a)anthracene co-treated with the compound co-treated with chrysene] results in increased expression of FOXF1 mRNA (PMID 27858113)
- [Benzo(a)pyrene co-treated with benz(a)anthracene co-treated with the compound co-treated with chrysene] results in decreased expression of FOXS1 mRNA (PMID 27858113)
- [Benzo(a)pyrene co-treated with benz(a)anthracene co-treated with the compound co-treated with chrysene] results in decreased expression of FRG1 mRNA (PMID 27858113)
- [Benzo(a)pyrene co-treated with benz(a)anthracene co-treated with the compound co-treated with chrysene] results in decreased expression of FRMD4B mRNA (PMID 27858113)
- [Benzo(a)pyrene co-treated with benz(a)anthracene co-treated with the compound co-treated with chrysene] results in decreased expression of FSCN3 mRNA (PMID 27858113)
- [Benzo(a)pyrene co-treated with benz(a)anthracene co-treated with the compound co-treated with chrysene] results in decreased expression of GAB3 mRNA (PMID 27858113)
- [Benzo(a)pyrene co-treated with benz(a)anthracene co-treated with the compound co-treated with chrysene] results in increased expression of GAS6 mRNA (PMID 27858113)
- [Benzo(a)pyrene co-treated with benz(a)anthracene co-treated with the compound co-treated with chrysene] results in increased expression of GASK1B mRNA (PMID 27858113)
- [Benzo(a)pyrene co-treated with benz(a)anthracene co-treated with the compound co-treated with chrysene] results in decreased expression of GATA2 mRNA (PMID 27858113)
- [Benzo(a)pyrene co-treated with benz(a)anthracene co-treated with the compound co-treated with chrysene] results in increased expression of GCGR mRNA (PMID 27858113)
- [Benzo(a)pyrene co-treated with benz(a)anthracene co-treated with the compound co-treated with chrysene] results in decreased expression of GCM1 mRNA (PMID 27858113)
- [Benzo(a)pyrene co-treated with benz(a)anthracene co-treated with the compound co-treated with chrysene] results in increased expression of GDF15 mRNA (PMID 27858113)
- [Benzo(a)pyrene co-treated with benz(a)anthracene co-treated with the compound co-treated with chrysene] results in decreased expression of GFRA4 mRNA (PMID 27858113)
- [Benzo(a)pyrene co-treated with benz(a)anthracene co-treated with the compound co-treated with chrysene] results in decreased expression of GJB1 mRNA (PMID 27858113)
- [Benzo(a)pyrene co-treated with benz(a)anthracene co-treated with the compound co-treated with chrysene] results in increased expression of GLIS2 mRNA (PMID 27858113)
- [Benzo(a)pyrene co-treated with benz(a)anthracene co-treated with the compound co-treated with chrysene] results in increased expression of GMNN mRNA (PMID 27858113)
- [Benzo(a)pyrene co-treated with benz(a)anthracene co-treated with the compound co-treated with chrysene] results in decreased expression of GPIHBP1 mRNA (PMID 27858113)
- [Benzo(a)pyrene co-treated with benz(a)anthracene co-treated with the compound co-treated with chrysene] results in increased expression of GPR4 mRNA (PMID 27858113)
- [Benzo(a)pyrene co-treated with benz(a)anthracene co-treated with the compound co-treated with chrysene] results in decreased expression of GPRIN3 mRNA (PMID 27858113)
- [Benzo(a)pyrene co-treated with benz(a)anthracene co-treated with the compound co-treated with chrysene] results in decreased expression of GRB10 mRNA (PMID 27858113)
- [Benzo(a)pyrene co-treated with benz(a)anthracene co-treated with the compound co-treated with chrysene] results in increased expression of GREB1 mRNA (PMID 27858113)
- [Benzo(a)pyrene co-treated with benz(a)anthracene co-treated with the compound co-treated with chrysene] results in decreased expression of GRIFIN mRNA (PMID 27858113)
- [Benzo(a)pyrene co-treated with benz(a)anthracene co-treated with the compound co-treated with chrysene] results in decreased expression of GRP mRNA (PMID 27858113)
- [Benzo(a)pyrene co-treated with benz(a)anthracene co-treated with the compound co-treated with chrysene] results in increased expression of GVIN1 mRNA (PMID 27858113)
- [Benzo(a)pyrene co-treated with benz(a)anthracene co-treated with the compound co-treated with chrysene] results in decreased expression of GZMA mRNA (PMID 27858113)
- [Benzo(a)pyrene co-treated with benz(a)anthracene co-treated with the compound co-treated with chrysene] results in decreased expression of H13 mRNA (PMID 27858113)
- [Benzo(a)pyrene co-treated with benz(a)anthracene co-treated with the compound co-treated with chrysene] results in increased expression of H1F2 mRNA (PMID 27858113)
- [Benzo(a)pyrene co-treated with benz(a)anthracene co-treated with the compound co-treated with chrysene] results in decreased expression of H1F4 mRNA (PMID 27858113)
- [Benzo(a)pyrene co-treated with benz(a)anthracene co-treated with the compound co-treated with chrysene] results in increased expression of H2BC14 mRNA (PMID 27858113)
- [Benzo(a)pyrene co-treated with benz(a)anthracene co-treated with the compound co-treated with chrysene] results in decreased expression of H2-M2 mRNA (PMID 27858113)
- [Benzo(a)pyrene co-treated with benz(a)anthracene co-treated with the compound co-treated with chrysene] results in increased expression of H2-OA mRNA (PMID 27858113)
- [Benzo(a)pyrene co-treated with benz(a)anthracene co-treated with the compound co-treated with chrysene] results in increased expression of H2-OB mRNA (PMID 27858113)
- [Benzo(a)pyrene co-treated with benz(a)anthracene co-treated with the compound co-treated with chrysene] results in increased expression of H2-Q10 mRNA (PMID 27858113)
- [Benzo(a)pyrene co-treated with benz(a)anthracene co-treated with the compound co-treated with chrysene] results in increased expression of H3C15 mRNA (PMID 27858113)
- [Benzo(a)pyrene co-treated with benz(a)anthracene co-treated with the compound co-treated with chrysene] results in decreased expression of H4C3 mRNA (PMID 27858113)
- [Benzo(a)pyrene co-treated with benz(a)anthracene co-treated with the compound co-treated with chrysene] results in decreased expression of HC mRNA (PMID 27858113)
- [Benzo(a)pyrene co-treated with benz(a)anthracene co-treated with the compound co-treated with chrysene] results in decreased expression of HEATR1 mRNA (PMID 27858113)
- [Benzo(a)pyrene co-treated with benz(a)anthracene co-treated with the compound co-treated with chrysene] results in increased expression of HIC1 mRNA (PMID 27858113)
- [Benzo(a)pyrene co-treated with benz(a)anthracene co-treated with the compound co-treated with chrysene] results in decreased expression of HILPDA mRNA (PMID 27858113)
- [Benzo(a)pyrene co-treated with benz(a)anthracene co-treated with the compound co-treated with chrysene] results in increased expression of HLF mRNA (PMID 27858113)
- [Benzo(a)pyrene co-treated with benz(a)anthracene co-treated with the compound co-treated with chrysene] results in decreased expression of HMCN1 mRNA (PMID 27858113)
- [Benzo(a)pyrene co-treated with benz(a)anthracene co-treated with the compound co-treated with chrysene] results in decreased expression of HMGB1 mRNA (PMID 27858113)
- [Benzo(a)pyrene co-treated with benz(a)anthracene co-treated with the compound co-treated with chrysene] results in decreased expression of HMGB1-PS7 mRNA (PMID 27858113)
- [Benzo(a)pyrene co-treated with benz(a)anthracene co-treated with the compound co-treated with chrysene] results in decreased expression of HMGN5 mRNA (PMID 27858113)
- [Benzo(a)pyrene co-treated with benz(a)anthracene co-treated with the compound co-treated with chrysene] results in decreased expression of HNRNPF mRNA (PMID 27858113)
- [Benzo(a)pyrene co-treated with benz(a)anthracene co-treated with the compound co-treated with chrysene] results in increased expression of HPS1 mRNA (PMID 27858113)
- [Benzo(a)pyrene co-treated with benz(a)anthracene co-treated with the compound co-treated with chrysene] results in decreased expression of HSPA1A mRNA (PMID 27858113)
- [Benzo(a)pyrene co-treated with benz(a)anthracene co-treated with the compound co-treated with chrysene] results in increased expression of HTATIP2 mRNA (PMID 27858113)
- [Benzo(a)pyrene co-treated with benz(a)anthracene co-treated with the compound co-treated with chrysene] results in decreased expression of HTATSF1 mRNA (PMID 27858113)
- [Benzo(a)pyrene co-treated with benz(a)anthracene co-treated with the compound co-treated with chrysene] results in increased expression of HUNK mRNA (PMID 27858113)
- [Benzo(a)pyrene co-treated with benz(a)anthracene co-treated with the compound co-treated with chrysene] results in increased expression of ICA1 mRNA (PMID 27858113)
- [Benzo(a)pyrene co-treated with benz(a)anthracene co-treated with the compound co-treated with chrysene] results in increased expression of ID1 mRNA (PMID 27858113)
- [Benzo(a)pyrene co-treated with benz(a)anthracene co-treated with the compound co-treated with chrysene] results in increased expression of IER5 mRNA (PMID 27858113)
- [Benzo(a)pyrene co-treated with benz(a)anthracene co-treated with the compound co-treated with chrysene] results in increased expression of IFITM6 mRNA (PMID 27858113)
- [Benzo(a)pyrene co-treated with benz(a)anthracene co-treated with the compound co-treated with chrysene] results in increased expression of IGHM mRNA (PMID 27858113)
- [Benzo(a)pyrene co-treated with benz(a)anthracene co-treated with the compound co-treated with chrysene] results in increased expression of IGKV3-4 mRNA (PMID 27858113)
- [Benzo(a)pyrene co-treated with benz(a)anthracene co-treated with the compound co-treated with chrysene] results in decreased expression of IGSF3 mRNA (PMID 27858113)
- [Benzo(a)pyrene co-treated with benz(a)anthracene co-treated with the compound co-treated with chrysene] results in decreased expression of IKZF4 mRNA (PMID 27858113)
- [Benzo(a)pyrene co-treated with benz(a)anthracene co-treated with the compound co-treated with chrysene] results in decreased expression of IL18R1 mRNA (PMID 27858113)
- [Benzo(a)pyrene co-treated with benz(a)anthracene co-treated with the compound co-treated with chrysene] results in decreased expression of ILF2 mRNA (PMID 27858113)
- [Benzo(a)pyrene co-treated with benz(a)anthracene co-treated with the compound co-treated with chrysene] results in decreased expression of ILRUN mRNA (PMID 27858113)
- [Benzo(a)pyrene co-treated with benz(a)anthracene co-treated with the compound co-treated with chrysene] results in increased expression of INKA2 mRNA (PMID 27858113)
- [Benzo(a)pyrene co-treated with benz(a)anthracene co-treated with the compound co-treated with chrysene] results in decreased expression of INO80B mRNA (PMID 27858113)
- [Benzo(a)pyrene co-treated with benz(a)anthracene co-treated with the compound co-treated with chrysene] results in increased expression of IRAG2 mRNA (PMID 27858113)
- [Benzo(a)pyrene co-treated with benz(a)anthracene co-treated with the compound co-treated with chrysene] results in decreased expression of IRF2BPL mRNA (PMID 27858113)
- [Benzo(a)pyrene co-treated with benz(a)anthracene co-treated with the compound co-treated with chrysene] results in decreased expression of ITGA1 mRNA (PMID 27858113)
- [Benzo(a)pyrene co-treated with benz(a)anthracene co-treated with the compound co-treated with chrysene] results in decreased expression of ITGA7 mRNA (PMID 27858113)
- [Benzo(a)pyrene co-treated with benz(a)anthracene co-treated with the compound co-treated with chrysene] results in increased expression of KANK4 mRNA (PMID 27858113)
- [Benzo(a)pyrene co-treated with benz(a)anthracene co-treated with the compound co-treated with chrysene] results in increased expression of KCNE3 mRNA (PMID 27858113)
- [Benzo(a)pyrene co-treated with benz(a)anthracene co-treated with the compound co-treated with chrysene] results in decreased expression of KIF26B mRNA (PMID 27858113)
- [Benzo(a)pyrene co-treated with benz(a)anthracene co-treated with the compound co-treated with chrysene] results in decreased expression of KITL mRNA (PMID 27858113)
- [Benzo(a)pyrene co-treated with benz(a)anthracene co-treated with the compound co-treated with chrysene] results in increased expression of KLHL5 mRNA (PMID 27858113)
- [Benzo(a)pyrene co-treated with benz(a)anthracene co-treated with the compound co-treated with chrysene] results in increased expression of KLHL6 mRNA (PMID 27858113)
- [Benzo(a)pyrene co-treated with benz(a)anthracene co-treated with the compound co-treated with chrysene] results in decreased expression of KLK1B27 mRNA (PMID 27858113)
- [Benzo(a)pyrene co-treated with benz(a)anthracene co-treated with the compound co-treated with chrysene] results in decreased expression of KLRA1 mRNA (PMID 27858113)
- [Benzo(a)pyrene co-treated with benz(a)anthracene co-treated with the compound co-treated with chrysene] results in decreased expression of KLRA15 mRNA (PMID 27858113)
- [Benzo(a)pyrene co-treated with benz(a)anthracene co-treated with the compound co-treated with chrysene] results in decreased expression of KLRA16 mRNA (PMID 27858113)
- [Benzo(a)pyrene co-treated with benz(a)anthracene co-treated with the compound co-treated with chrysene] results in decreased expression of KLRA22 mRNA (PMID 27858113)

Compound: benzo(b)fluoranthene (MeSH C006703)
